# Phosphoglycerol transferase I (mdoB, b4359, UniProt P39401); also called Phosphatidylglycerol--membrane-oligosaccharide glycerophosphotransferase

Organism: Escherichia coli K-12 MG1655
EC: 2.7.8.20
Location: Cell inner membrane; Multi-pass membrane protein
General function: Involved in catalytic activity
Specific function: Transfers a phosphoglycerol residue from phosphatidylglycerol to the membrane-bound nascent glucan backbones

## Reactions
Phosphatidylglycerol + Diglucosyl-diacylglycerol <=> Diacylglycerol + Glycerophosphoglycoglycerolipid
PG(16:0/16:0) + Membrane-derived-oligosaccharide D-glucose <=> 1,2-Diacyl-sn-glycerol + Membrane-derived-oligosaccharide 6-(glycerophospho)-D-glucose
an MDO-O-glucose + an L-1-phosphatidyl-glycerol <=> a 1,2-diacylglycerol + an MDO-6-(glycerophospho)-D-glucose
Phosphatidylglycerol + membrane-derived-oligosaccharide D-glucose => 1,2-diacyl-sn-glycerol + membrane-derived-oligosaccharide 6-(glycerophospho)-D-glucose

## Gene Ontology
Component: cell part; membrane; plasma membrane
Function: catalytic activity; hydrolase activity; hydrolase activity, acting on ester bonds; phosphatidylglycerol-membrane-oligosaccharide glycerophosphotransferase activity; phosphotransferase activity, for other substituted phosphate groups; sulfuric ester hydrolase activity; transferase activity; transferase activity, transferring phosphorus-containing groups
Process: carbohydrate metabolic process; cellular glucan metabolic process; glucan biosynthetic process; glucan metabolic process; metabolic process; polysaccharide metabolic process; primary metabolic process

## References
PMID 9278503, PMID 7610040, PMID 15919996, PMID 2985566, PMID 16738553, PMID 6094515